guanosine 5'-O-(2-thiodiphosphate)
Rattus norvegicus, Comparative Toxicogenomics Database, MeSH C023427

Effects on cell and tissue processes:
- guanosine 5'-O-(2-thiodiphosphate) results in increased action potential, in Ganglia, Spinal, Neurons, Cells, Cultured (PMID 26596174)
- N(6)-benzoyl-cyclic AMP analog promotes the reaction [guanosine 5'-O-(2-thiodiphosphate) results in increased action potential], in Ganglia, Spinal, Neurons, Cells, Cultured (PMID 26596174)
- guanosine 5'-O-(2-thiodiphosphate) affects the reaction [SK&F 81297 results in decreased excitatory postsynaptic potential], in Prefrontal Cortex, Neurons (PMID 18184795)
